Reaction: RH (MNXM730255) + H2O2 (MNXM732620) + bromide (MNXM740736) = Bromide (MNXM731500) + 2 H2O (WATER)
Not balanced or not checked.
Compounds:
- RH (MNXM730255; seedM:cpd11855), *, charge 0, SMILES [*]
- H2O2 (MNXM732620; chebi:16240), H2O2, charge 0, SMILES [H]OO[H]
- bromide (MNXM740736; chebi:15858), Br, charge -1, SMILES [Br-]
- Bromide (MNXM731500; seedM:cpd22474), Br*, charge 0, SMILES [*]Br
- H2O (WATER; mnx:WATER), H2O, charge 0, SMILES [H]O[H]

The same reaction in each source database:
- ModelSEED: H2O2 + H+ + HBr + RH = 2 H2O + Bromide

Names: bromide peroxidase
EC numbers: 1.11.1.18 (bromide peroxidase)
Source identifiers: ModelSEED rxn40657
MetaNetX MNXR183599
